PCTP
Organism: Homo sapiens
Identifier: Q9UKL6
Protein name: Phosphatidylcholine transfer protein

Regulation collected from pathway and interaction resources:
1. FOXP3 (Forkhead box protein P3) regulates transcription of PCTP [HTRIdb; PMID 20554955]
2. PPARA (Peroxisome proliferator-activated receptor alpha) induces transcription of PCTP [ExTRI, NTNU.Curated; PMID 18288265]
3. hsa-miR-125b targets the mRNA of PCTP [miRTarBase; PMID 22723551]

Intercellular roles and location: intracellular